Relations of Homo sapiens DNASE1L3 in Comparative Toxicogenomics Database, through Pathway Commons
Pathway Commons computed the links between genes from records about chemicals. Many just mean that two genes share a chemical or a treatment in the cited papers.

DNASE1L3 is affected by (-)-demecolcine [PMID 23649840]; 2,3,7,8-tetrachlorodibenzodioxine [PMID 20106945]; CGP 52608 [PMID 28238834]; S-(1,2-dichlorovinyl)-L-cysteine [PMID 35811015]; Vincristine [PMID 23649840]; aflatoxin B1 [PMID 27153756]; benzo[a]pyrene [PMID 27901495]; copper(II) sulfate [PMID 19549813]; cyclosporin A [PMID 25562108]; dioxygen [PMID 26516004]; entinostat [PMID 27188386]; ethyl methanesulfonate [PMID 23649840]; formaldehyde [PMID 23649840]; fragrance [PMID 24768652]; levonorgestrel [PMID 19074003]; lipopolysaccharide [PMID 35811015]; methyl methanesulfonate [PMID 23649840]; methylarsonous acid [PMID 22108045]; nickel atom [PMID 25583101]; quercetin [PMID 21632981]; testosterone undecanoate [PMID 19074003]; urethane [PMID 28818685]; valproic acid [PMID 29154799].
DNASE1L3 is in a complex with RORA.